Pathway figure: The interconversion of sugar nucleotides derived from sucrose and their use in biopolymer biosynthesis
Paper: Xylan in the Middle: Understanding Xylan Biosynthesis and Its Metabolic Dependencies Toward Improving Wood Fiber for Industrial Processing. Martin P. Wierzbicki, et al. Front Plant Sci. 2019;10:176. PMC6397879, F4

Caption: The interconversion of sugar nucleotides derived from sucrose and their use in biopolymer biosynthesis. Sugar nucleotides are the precursors required for the biosynthesis of both primary and secondary cell wall biopolymers with most sugar nucleotides being used for more than one biopolymer. Sucrose is the main source of nucleotide sugars. Its reversible cleavage by sucrose synthase yield D-fructose and UDP-glucose. UDP-glucose serves as a precursor for many other nucleotide sugars, either as a direct source (UDP-galactose, UDP-rhamnose and UDP-glucuronic acid) or an indirect source via from UDP-glucuronic acid (UDP-xylose, UDP-galacturonic acid and UDP-apiose). UDP-glucuronic acid can either be derived from UDP-glucose (blue arrow) or glucose-6-phospate (orange arrows). The former pathway (12) is an almost exclusive source of UDP-glucuronic acid, whereas the latter pathway (21–25) is understudied and is unable to complement an ugd mutant. ∗The enzyme required for this reaction has not been identified in planta. The coloring of the blocks under each nucleotide sugar indicates the biopolymer for which the nucleotide sugar is a precursor. Unidirectional arrows indicate irreversible reactions whereas bidirectional arrows indicate reversible reactions. Key metabolites are highlighted in square boxes. The enzymes (1–25) represented by each number can be found in , along with additional information such as gene ID and cellular localisation.
